Ortholog: transferrin
KEGG ortholog K14736
Symbol: TF

[Pathways]
  HIF-1 signaling pathway (map04066)
  Ferroptosis (map04216)
  TGF-beta signaling pathway (map04350)
  Mineral absorption (map04978)

[Diseases]
  Atransferrinemia (H01145)

[Functional classification]
  KEGG Orthology (KO) > Brite Hierarchies > Protein families: signaling and cellular processes > Exosome
  Exosome > Exosomal proteins > Exosomal proteins of other body fluids (saliva and urine)
  Exosome > Exosomal proteins > Exosomal proteins of colorectal cancer cells

[Genes in model organisms]
  Homo sapiens (human): TF
  Mus musculus (house mouse): Trf, Inhca
  Rattus norvegicus (rat): Tf, Inhca
  Danio rerio (zebrafish): tfa

[References]
  Duguid JR et al. Changes in brain gene expression shared by scrapie and Alzheimer disease. Proc Natl Acad Sci U S A 86:7260-4 (1989) PMID:2780570
